Correction To: Signaling pathways in obesity: mechanisms and therapeutic interventions
Correction To: Signaling pathways in obesity: mechanisms and therapeutic interventions. Xue Wen, et al. Signal Transduct Target Ther. 2022;7:369. PMC9587054, F6

Melanocortin pathway in obesity pathogenesis. The melanocortin pathway consists of POMC; melanocortin receptors MC1R-MC5R; and agouti and AgRP. POMC/CART neurons in ARC are stimulated by anorexigenic hormones in the third ventricle like GLP-1, leptin, CCK, PYY, and 5-HT, while suppressed by orexigenic hormones like Ghrelin, ILP-5, and asprosin. Upon stimulation, POMC/CART neurons secrete POMC including α-MSH and ACTH. α-MSH is released into the PVN. By interacting with MC4R, α-MSH activates PVN neurons and displays anti-obesity effects by inhibiting adipogenesis, promoting lipolysis, inducing WAT browning, reducing food intake, and improving insulin sensitivity. ACTH released by POMC/CART neurons actions on adipocytes directly by binding to MC2R, further promoting lipolysis. However, these effects can be abolished by AgRP, which is the endogenous antagonist of POMC and is secreted by AgRP/NPY neurons in ARC. Conversely, AgRP/NPY neurons can be stimulated by orexigenic hormones in the third ventricle but inhibited by anorexigenic hormones. Notably, POMC/CART and AgRP/NPY neurons interact mutually. NPY receptor Y1R is expressed in POMC/CART neurons and its activation inhibits POMC neurons in the ARC. In contrast, MC3R expressed in AgRP/NPY neurons seems to increase food intake in an “AgRP circuitry”-dependent manner

Text mining of the figure suggests these Homo sapiens genes: ARC, PYY, CCK, POMC, MC2R, NPY, AGRP, MC3R, MC4R
Text mining of the figure suggests these Mus musculus genes: Arc, Pyy, Cck, Pomc, Mc2r, Npy, Agrp, Mc3r, Mc4r
